Reaction: Sulfate <-> Sulfate (SABIO-RK)

Escherichia coli: enzyme, cysZ (P0A6J3). Source: The Escherichia coli CysZ is a pH dependent sulfate transporter that can be inhibited by sulfite (PMID 24657232).
  Sulfate => Sulfate; rate law Michaelis-Menten; recombinant; 37 °C; Km(Sulfate) 7.2e-07 ± 2e-07 M, Vmax 2.667e-09 ± 1.333e-10 mol s^-1 g^-1, concentration(Sulfate) 0 to 2e-05 M
  Sulfate => Sulfate; inhibited by Sulfite; rate law Michaelis-Menten; recombinant; 37 °C; concentration(Sulfite) 5e-06 M, concentration(Sulfate) 0 to 2e-05 M, Vmax 1.467e-09 ± 6.667e-11 mol s^-1 g^-1, Km(Sulfate) 1.3e-06 ± 3e-07 M
  Sulfate => Sulfate; inhibited by Sulfite; rate law Michaelis-Menten; recombinant; pH 6.9; concentration(Sulfite) 5e-06 M, Vmax 2.967e-09 ± 1.833e-10 mol s^-1 g^-1, concentration(Sulfate) 0 to 2e-05 M, Km(Sulfate) 6.8e-06 ± 9e-07 M
  Sulfate => Sulfate; rate law Michaelis-Menten; recombinant; pH 6.9; Vmax 3.333e-09 ± 2e-10 mol s^-1 g^-1, concentration(Sulfate) 0 to 2e-05 M, Km(Sulfate) 8.9e-06 ± 1.1e-06 M